Foxp4: innate immunity interactions
Curated in InnateDB. Organism: Mus musculus.

Arg2 interacts with Foxp4 (physical association; Arg2 dna). chromatin immunoprecipitation assay, epithelial cell, lung, PMID 22675208
Gatad2b physically interacts with Foxp4 (physical interaction). pull down, PMID 20185820
Hdac2 interacts with Foxp4 (physical association). anti tag coimmunoprecipitation, epithelial cell, embryonic kidney cell line, PMID 20185820